Organism: Saccharomyces cerevisiae S288C

Components:
1. ERG25 (C-4 methylsterol oxidase ERG25, UniProt P53045)
2. ERG26 (Sterol-4-alpha-carboxylate 3-dehydrogenase ERG26, decarboxylating, UniProt P53199)
3. ERG27 (3-keto-steroid reductase ERG27, UniProt Q12452)

EC: 1.1.1.270, 1.1.1.170
Rhea reactions: RHEA:33447, RHEA:36379, RHEA:47056, RHEA:55244
Evidence: biological system reconstruction evidence based on inference from background scientific knowledge used in manual assertion (ECO:0005547)
References: PMID 12119386, PMID 32679672, PMID 11160377, PMID 9811880, PMID 8552601

Complex: ERG25-ERG26-ERG27 ergosterol biosynthesis complex
Complex Portal accession: CPX-26731
Also called: FET6-ERG26-ERG27 complex; C-4 demethylation complex; ERG25-ERG27 multienzyme complex

Ergosterol biosynthesis complex. The ERG25-ERG26-ERG27 multienzyme complex is formed primarily in the endoplasmic reticulum (ER) during the late stages of the ergosterol synthesis pathway, which involves the conversion of lanosterol to zymosterol through a series of demethylation, reduction, and desaturation reactions. Ergosterol is essential for mitochondrial DNA maintenance, and is also an immunoactive lipid which induces host cell pyroptosis, a necrotic and inflammatory programmed cell death. Ergosterol abundance is critical for yeast stress adaptation, including hypoxic and iron deficiency responses in yeast. Loss-of-function of complex components within the late pathway is thought to be lethal and lead to sterol auxotrophy.

Gene Ontology: ergosterol biosynthetic process (GO:0006696); catalytic complex (GO:1902494); C-4 methylsterol oxidase activity (GO:0000254); 3-beta-hydroxysteroid 3-dehydrogenase (NADP+) activity (GO:0000253); 3-beta-hydroxysteroid dehydrogenase (NAD+)/C4-decarboxylase activity (GO:0102175); endoplasmic reticulum membrane (GO:0005789)